Anteisoheptadecanoyllipoteichoic acid (n=24), linked, glucose substituted (cpd15759) in ModelSEED biochemistry

formula C265H476O255P24, charge -24, mass 8480.0

Formed in:
- 24 UDP-glucose + Anteisoheptadecanoyllipoteichoic acid (n=24), linked, unsubstituted <=> 24 UDP + 24 H+ + Anteisoheptadecanoyllipoteichoic acid (n=24), linked, glucose substituted (rxn10302, EC 2.4.1.52)
Consumed in:
- 0.004866 Palmitoyllipoteichoic acid (n=24), linked, unsubstituted + 0.001122 Myristoyllipoteichoic acid (n=24), linked, unsubstituted + 0.001761 Stearoyllipoteichoic acid (n=24), linked, unsubstituted + 0.003687 Isoheptadecanoyllipoteichoic acid (n=24), linked, unsubstituted + 0.008667 Anteisoheptadecanoyllipoteichoic acid (n=24), linked, unsubstituted + 0.0005365 Isotetradecanoyllipoteichoic acid (n=24), linked, unsubstituted + 0.009356 Isopentadecanoyllipoteichoic acid (n=24), linked, unsubstituted + 0.01585 Anteisopentadecanoyllipoteichoic acid (n=24), linked, unsubstituted + 0.002264 Isohexadecanoyllipoteichoic acid (n=24), linked, unsubstituted + 0.002269 Palmitoyllipoteichoic acid (n=24), linked, glucose substituted + 0.0005201 Myristoyllipoteichoic acid (n=24), linked, glucose substituted + 0.0008257 Stearoyllipoteichoic acid (n=24), linked, glucose substituted + 0.001724 Isoheptadecanoyllipoteichoic acid (n=24), linked, glucose substituted + 0.004053 Anteisoheptadecanoyllipoteichoic acid (n=24), linked, glucose substituted + 0.0002488 Isotetradecanoyllipoteichoic acid (n=24), linked, glucose substituted + 0.00435 Isopentadecanoyllipoteichoic acid (n=24), linked, glucose substituted + 0.00737 Anteisopentadecanoyllipoteichoic acid (n=24), linked, glucose substituted + 0.001056 Isohexadecanoyllipoteichoic acid (n=24), linked, glucose substituted + 0.002032 Palmitoyllipoteichoic acid (n=24), linked, N-acetyl-D-glucosamine + 0.0004655 Myristoyllipoteichoic acid (n=24), linked, N-acetyl-D-glucosamine + 0.0007401 Stearoyllipoteichoic acid (n=24), linked, N-acetyl-D-glucosamine + 0.001545 Isoheptadecanoyllipoteichoic acid (n=24), linked, N-acetyl-D-glucosamine + 0.003631 Anteisoheptadecanoyllipoteichoic acid (n=24), linked, N-acetyl-D-glucosamine + 0.0002227 Isotetradecanoyllipoteichoic acid (n=24), linked, N-acetyl-D-glucosamine + 0.003895 Isopentadecanoyllipoteichoic acid (n=24), linked, N-acetyl-D-glucosamine + 0.006599 Anteisopentadecanoyllipoteichoic acid (n=24), linked, N-acetyl-D-glucosamine + 0.0009457 Isohexadecanoyllipoteichoic acid (n=24), linked, N-acetyl-D-glucosamine + 0.006441 Palmitoyllipoteichoic acid (n=24), linked, D-alanine substituted + 0.00148 Myristoyllipoteichoic acid (n=24), linked, D-alanine substituted + 0.002339 Stearoyllipoteichoic acid (n=24), linked, D-alanine substituted + 0.004889 Isoheptadecanoyllipoteichoic acid (n=24), linked, D-alanine substituted + 0.01149 Anteisoheptadecanoyllipoteichoic acid (n=24), linked, D-alanine substituted + 0.0007078 Isotetradecanoyllipoteichoic acid (n=24), linked, D-alanine substituted + 0.01236 Isopentadecanoyllipoteichoic acid (n=24), linked, D-alanine substituted + 0.02094 Anteisopentadecanoyllipoteichoic acid (n=24), linked, D-alanine substituted + 0.002997 Isohexadecanoyllipoteichoic acid (n=24), linked, D-alanine substituted <=> Lipoteichoic acid content (rxn10200)
- 5.9e-05 Anteisoheptadecanoyllipoteichoic acid (n=24), linked, glucose substituted + 5.94e-05 Anteisopentadecanoyllipoteichoic acid (n=24), linked, glucose substituted <=> Anteisobranched, glucose lipoteichoic acid (rxn12476)